Relations between molecules in a Homo sapiens pathway from INOH.
These relations were computed from reaction records, so a cited paper may support only one of the underlying steps. Where INOH names a whole class, such as kinases, every member is listed, tested or not.

- Each of Pyruvic acid, Oxaloacetate is consumed under control of PC.
- Pyruvic acid is used to produce Oxaloacetate.
- Oxaloacetate is used to produce ATP, Pyruvic acid.
- PC controls production of Pyruvic acid; Oxaloacetate [PMID 6548474].
- Pyruvic acid reacts with carbon dioxide.
- Oxaloacetate reacts with ADP, Orthophosphate.
- Orthophosphate reacts with Oxaloacetate.
- Oxaloacetate reacts with ADP.

Genes (1): PC
Small molecules (6): ADP; ATP; Orthophosphate; Oxaloacetate; Pyruvic acid; carbon dioxide

Pathway: ATP + Pyruvic acid + CO2 + H2O = ADP + Oxaloacetic acid + Orthophosphate ( Citrate cycle )